alginate regulatory protein AlgP transcription regulator AlgR3 (algP, PA5253); also called algR3

Organism: Pseudomonas aeruginosa PAO1
Location: Unknown
General function: regulation of single-species biofilm formation, regulation of transcription, DNA-templated, alginic acid biosynthetic process

Gene Ontology:
Process: regulation of single-species biofilm formation; regulation of transcription, DNA-templated; alginic acid biosynthetic process